Reaction: H(+) + butanoate + phorbol 13-butanoate = phorbol 12,13-dibutanoate + H2O
Mass and charge balanced.
Compounds:
- H(+) (MNXM1; mnx:PROTON), H, charge 1, SMILES [H+]
- butanoate (MNXM458; chebi:17968), C4H7O2, charge -1, SMILES CCCC(=O)[O-]
- phorbol 13-butanoate (MNXM5264; chebi:17727), C24H34O7, charge 0, SMILES CCCC(=O)O[C@@]12[C@H](O)[C@@H](C)[C@@]3(O)[C@@H](C=C(CO)C[C@]4(O)C(=O)C(C)=C[C@@H]34)[C@@H]1C2(C)C
- phorbol 12,13-dibutanoate (MNXM5263; chebi:17598), C28H40O8, charge 0, SMILES CCCC(=O)O[C@@H]1[C@@H](C)[C@@]2(O)[C@@H](C=C(CO)C[C@]3(O)C(=O)C(C)=C[C@@H]23)[C@@H]2C(C)(C)[C@]12OC(=O)CCC
- H2O (WATER; mnx:WATER), H2O, charge 0, SMILES [H]O[H]

The same reaction in each source database:
- KEGG: Phorbol 12,13-dibutanoate + H2O <=> Phorbol 13-butanoate + Butanoic acid
- MetaCyc: H2O + phorbol 12,13-dibutanoate => H+ + butanoate + phorbol 13-butanoate
- Rhea: phorbol 12,13-dibutanoate + H2O = phorbol 13-butanoate + butanoate + H(+)
- ModelSEED: H2O + Phorbol-12,13-dibutyrate = H+ + Butyrate + Phorbol 13-butanoate

Names: 12,13-diacylphorbate 12-acylhydrolase; 12,13-Diacylphorbate 12-acylhydrolase; PDEH; R04119; diacylphorbate 12-hydrolase; phorbol-12,13-diester 12-ester hydrolase; phorbol-diester hydrolase
EC numbers: 3.1.1.51 (phorbol-diester hydrolase)
Source identifiers: KEGG R04119, MetaCyc PHORBOL-DIESTER-HYDROLASE-RXN, Rhea 21316, ModelSEED rxn02879
MetaNetX MNXR108670
